Pathway figure: Sub-network of genes regulated by E2F3, E2F4, and the E2F functional group
Paper: Gene Expression Characterization of HPV Positive Head and Neck Cancer to Predict Response to Chemoradiation. Bryan J. Thibodeau, et al. Head Neck Pathol. 2015 Sep;9(3):345-353. PMC4542789, F3
Candidate Homo sapiens genes, from OCR of the figure and alias matching: CDC25C, SKP2, ORC2, MSH2, NOX4, ATAD2, CCND2, MCM4, RPA2, GAB2, ZNF703, MCM5, MCM3, DBF4, ECT2, ECE1, MCM6, MELK, CYC1, CCNE2, PCSK6, MYB, TK1, CDC7, FBXO5, CDC25A, PTTG1, TTK, TP73, STMN1, MCM10, MCM7, PCNA, RAD51, CCNA2, TYMS, CCNB1, RBL1, MAD2L1, CASP6, PEG10

Caption: Sub-network of genes regulated by E2F3, E2F4, and the E2F functional group. Pathway includes genes differentially expressed between Post-Tx Fails and CRs (ANOVA, p ≤ 0.10 and fold-change ≥1.2). Red upregulated in Post-Tx Fails compared to CRs; blue downregulated. p value and fold-change requirement not met for E2F3 and E2F4
